WASHC3 (Homo sapiens): relations recorded in Comparative Toxicogenomics Database
This database curates links between chemicals and genes. Its gene-to-gene pairs are inferred by rule, often only because both genes are linked to the same chemical, so the cited papers may not show a direct effect.

WASHC3 has its state changed by AQP7 [PMID 11972053, 32406909]; AQP9 [PMID 11972053, 19341753, 32406909]; AS3MT [PMID 28537708, 32406909]; CTSL [PMID 23968587, 32406909]; GSTO1 [PMID 16930657, 32406909]; PNP [PMID 12928150, 19248796, 32406909]; SLCO1B1 [PMID 16479312, 32406909].
WASHC3 is affected by 2-methylcholine [PMID 21179406]; CGP 52608 [PMID 28238834]; Selenium [PMID 19244175]; acrolein [PMID 32699268]; acrylamide [PMID 32763439]; aflatoxin B1 [PMID 22100608]; alpha-pinene [PMID 32699268]; arsenite(3-) [PMID 32406909]; benzo[a]pyrene [PMID 17879257, 22228805, 27901495]; bisphenol A [PMID 33376534]; cobalt dichloride [PMID 19376846]; copper(II) sulfate [PMID 19549813]; cyclosporin A [PMID 25562108]; dicrotophos [PMID 28302478]; doxorubicin [PMID 29803840]; ethyl methanesulfonate [PMID 23649840]; formaldehyde [PMID 23649840]; ivermectin [PMID 32959892]; methyl methanesulfonate [PMID 23649840]; methylmercury chloride [PMID 28001369]; ozone [PMID 32699268]; paracetamol [PMID 29067470]; sunitinib [PMID 31533062]; tunicamycin [PMID 29453283]; urethane [PMID 28818685].
WASHC3 is affected by valproic acid [PMID 23179753, 25979313, 27188386]; volatile organic compound [PMID 32699268]; vorinostat [PMID 27188386].
WASHC3 is in a complex with G3BP1; RORA.